EC 2.7.10.2: non-specific protein-tyrosine kinase (BRENDA) (part 29 of 31)

Names used (continued):
- Resting lymphocyte kinase; Mus musculus [Hu 1995]
- RIP2; Homo sapiens [McCarthy 1998]
- Rlk; Mus musculus [Hu 1995]
- RLK5; Arabidopsis thaliana [Horn 1994]
- serine/threonine kinase receptor; Brassica napus [Goring 1992]
- serine/threonine protein kinase mos; Xenopus laevis [Freeman 1989, Sagata 1988]
- serine/threonine-protein kinase receptor R2; Homo sapiens, Rattus norvegicus [Carcamo 1994, He 1993]
- serine/threonine-protein kinase receptor R3; Homo sapiens, Mus musculus, Rattus norvegicus [Berg 1997, Wu 1995, Dewulf 1995, ten Dijke 1993, He 1993, Attisano 1993]
- serine/threonine-protein kinase receptor TKV; Drosophila melanogaster [Penton 1994, Brummel 1994]
- serine/threonine-protein kinase sma-6; Caenorhabditis elegans [Krishna 1999]
- serine/threonine-protein kinase transforming protein mos; Sus scrofa, Moloney murine sarcoma virus [Newman 1996, Huai 1992, Brow 1984, Donoghue 1982, Van Beveren 1981, Reddy 1981]
- serine/threonine-protein kinase transforming protein raf Murine sarcoma virus 3611 [Kan 1984, Mark 1984]
- SFK; Homo sapiens, Mus musculus, Rattus norvegicus [Chong 2005, Meyn 2005, Chong 2006, Shani 2009, Baldwin 2014, Gelman 2014, Francis 2015, Zhang 2014]
- sik; Mus musculus [Vasioukhin 1995]
- Spleen tyrosine kinase; Homo sapiens, Mus musculus [Ruschel 2004, Zarbock 2007, Li 2009, Farmer 2008, Lee 2009a]
- Src; Oryctolagus cuniculus, Gallus gallus, Homo sapiens, Mus musculus, Rattus norvegicus [Ren 2005, Roskoski 2004, Piccardoni 2004, Nam 2004, Hollosy 2004, Browe 2003, Du 2004, Meyn 2005, Merciris 2003, Ayrapetov 2003, Okutani 2006, Kemble 2006, Sirvent 2007, de Heer 2008, Hill 2011, Li 2010b, Hari 2013, Gelman 2014, Huang 2015]
- Src family kinase; Mus musculus, Homo sapiens [Meyn 2005, Chong 2006, Lee 2006]
- Src family tyrosine kinase Lyn; Mus musculus [Yin 2008]
- Src kinase; Homo sapiens, Pseudomonas aeruginosa [Xu 2004, Puder 2005, Hantschel 2007, Kannan 2006, Myers 2018]
- Src protein tyrosine kinase; Homo sapiens [Puder 2005, Kemble 2006]
- src protein tyrosine kinase p56Lck; Homo sapiens [Szigligeti 2006]
- Src protein-tyrosine kinase; Gallus gallus, Homo sapiens, Rous sarcoma virus [Roskoski 2004]
- Src tyrosine kinase; Homo sapiens, Rattus norvegicus, Mus musculus [Nam 2004, Du 2004, Ovrevik 2004, Li 2008, Wang 2008, Shani 2009, Chaturvedi 2008, Sandilands 2008, Ge 2015, Francis 2015]
- Src-family protein kinase; Rattus norvegicus [Tsuruno 2008]
- Src-family protein tyrosine kinase; Homo sapiens [Chong 2005]
- SRC-related intestinal kinase; Mus musculus [Vasioukhin 1995]
- Src64; Drosophila melanogaster [Tsarouhas 2014]
- Srm; Homo sapiens [Roskoski 2004]
- Swe1p; Saccharomyces cerevisiae [Zhu 2000]
- Syk; Homo sapiens, Mus musculus [Ruschel 2004, Grossmann 2004, Mahabeleshwar 2003b, Gevrey 2005, Brdicka 2005, Merciris 2003, Shi 2006, Zarbock 2007, Ulanova 2007, Gururajan 2007, Li 2009, Farmer 2008, Lee 2009a, Agrawal 2008, Parsa 2008]
- Syk kinase; Homo sapiens [Mahabeleshwar 2003b]
- Tec; Homo sapiens, Mus musculus [Nore 2003, Hantschel 2007, Shinohara 2008]
- Tec family tyrosine kinase; Homo sapiens [Nore 2003]
- Tec kinase; Homo sapiens, Mus musculus [Hantschel 2007, Jongstra-Bilen 2008]
- TESK1; Homo sapiens [Toshima 1995]
- TESK2; Rattus norvegicus, Homo sapiens [Toshima 2001, Rosok 1999]
- testis-specific protein kinase 1; Mus musculus, Homo sapiens [Toshima 1998, Toshima 1995]
- testis-specific protein kinase 2; Rattus norvegicus, Homo sapiens [Toshima 2001, Rosok 1999]
- TFK; Homo sapiens [Nore 2003]
- TGF-beta receptor type I; Homo sapiens, Mus musculus, Rattus norvegicus [Vellucci 1997, Jokiranta 1995, Tomoda 1994, Suzuki 1994c, He 1993, Franzen 1993]
- TGF-beta receptor type II; Homo sapiens, Mus musculus, Rattus norvegicus [Perlman 2001, Lu 1998, Takenoshita 1996, Ogasa 1996, Lu 1996, Suzuki 1994a, Lawler 1994, Tsuchida 1993a, Choi 1993, Lin 1992]
- TGF-beta RII; Homo sapiens [Takenoshita 1996]
- TGF-beta type II receptor; Rattus norvegicus [Tsuchida 1993a]
- TGFBR1; Homo sapiens [Vellucci 1997]
- TK-32; Sus scrofa [Tardif 2003]
- tlk; Gallus gallus [Chow 1992]
- TNK2; Homo sapiens [Lin 2012]
- transforming agent of Fujinami sarcoma virus; eukaryota [Adams 2001]
- transforming growth factor beta type II receptor; Homo sapiens [Takenoshita 1996, Lu 1996]
- transforming growth factor-beta type I receptor 7; Homo sapiens [Vellucci 1997]
- TYK-2; Homo sapiens [Emmons 2012]
- Tyk2; Mus musculus, Homo sapiens [Pesu 2008, Ghoreschi 2009, Burger 2009, Li 2010a, Yamaoka 2009, Vainchenker 2008, Yogo 2016]
- TYK3; Homo sapiens [Fei 2010]
- tyrosine kinase 2; Homo sapiens [Emmons 2012, Yogo 2016]
- tyrosine kinase Abl; Mus musculus, Homo sapiens [Sirvent 2007]
- tyrosine kinase c-Src; Homo sapiens [Gianni 2008]
- tyrosine kinase Csk; Mus musculus [McGarrigle 2006]
- tyrosine kinase cyl; Homo sapiens [Partanen 1991]
- tyrosine kinase Etk; Escherichia coli [Lee 2008a]
- tyrosine kinase Fyn; Mus musculus, Rattus norvegicus, Homo sapiens [Pereira 2007, Yamada 2016]
- tyrosine kinase p60c-src; Homo sapiens [Jeulin 2008]
- tyrosine kinase PTK6; Homo sapiens [Lee 1998]
- tyrosine kinase sf-Stk; Mus musculus [Jelacic 2008]
- tyrosine kinase Src; Mus musculus, Homo sapiens [Sirvent 2007]
- tyrosine kinases src; Homo sapiens [Nelin 2016a]
- tyrosine kinases yes; Homo sapiens [Nelin 2016b]
- tyrosine-protein kinase 6; Homo sapiens, Mus musculus [Deloukas 2001, Kamalati 1996, Vasioukhin 1995]
- tyrosine-protein kinase Abl; Drosophila melanogaster [Henkemeyer 1988, Hoffmann 1983, Loureiro 1998]
- tyrosine-protein kinase abl-1; Caenorhabditis elegans [Goddard 1986]
- tyrosine-protein kinase ABL2; Homo sapiens [Kruh 1990]

References:
[Henkemeyer 1988] Henkemeyer, M.J.; Bennett, R.L.; Gertler, F.B.; Hoffmann, F.M. DNA sequence, structure, and tyrosine kinase activity of the Drosophila melanogaster Abelson proto-oncogene homolog (1988), Mol. Cell. Biol., 8, 843-853.
[Hoffmann 1983] Hoffmann, F.M.; Fresco, L.D.; Hoffman-Falk, H.; Shilo, B.Z. Nucleotide sequences of the Drosophila src and abl homologs: conservation and variability in the src family oncogenes (1983), Cell, 35, 393-401.
[Loureiro 1998] Loureiro, J.; Peifer, M. Roles of Armadillo, a Drosophila catenin, during central nervous system development (1998), Curr. Biol., 8, 622-632.
[Kan 1984] Kan, N.C.; Flordellis, C.S.; Mark, G.E.; Duesberg, P.H.; Papas, T.S. A common onc gene sequence transduced by avian carcinoma virus MH2 and by murine sarcoma virus 3611 (1984), Science, 223, 813-816.
[Goddard 1986] Goddard, J.M.; Weiland, J.J.; Capecchi, M.R. Isolation and characterization of Caenorhabditis elegans DNA sequences homologous to the v-abl oncogene (1986), Proc. Natl. Acad. Sci. USA, 83, 2172-2176.
[Deloukas 2001] Deloukas, P.; Matthews, L.H.; Ashurst, J.; Burton, J.; Gilbert, J.G.; et al. The DNA sequence and comparative analysis of human chromosome 20 (2001), Nature, 414, 865-871.
[Partanen 1991] Partanen, J.; Armstrong, E.; Bergman, M.; Makela, T.P.; Hirvonen, H.; Huebner, K.; Alitalo, K. Cyl encodes a putative cytoplasmic tyrosine kinase lacking the conserved tyrosine autophosphorylation site (Y416src) (1991), Oncogene, 6, 2013-2018.
[Hu 1995] Hu, Q.; Davidson, D.; Schwartzberg, P.L.; Macchiarini, F.; Lenardo, M.J.; Bluestone, J.A.; Matis, L.A. Identification of Rlk, a novel protein tyrosine kinase with predominant expression in the T cell lineage (1995), J. Biol. Chem., 270, 1928-1934.
[Chow 1992] Chow, L.M.; Ratcliffe, M.J.; Veillette, A. Tkl is the avian homolog of the mammalian lck tyrosine protein kinase gene (1992), Mol. Cell. Biol., 12, 1226-1233.
[Kruh 1990] Kruh, G.D.; Perego, R.; Miki, T.; Aaronson, S.A. The complete coding sequence of arg defines the Abelson subfamily of cytoplasmic tyrosine kinases (1990), Proc. Natl. Acad. Sci. USA, 87, 5802-5806.
[Kamalati 1996] Kamalati, T.; Jolin, H.E.; Mitchell, P.J.; Barker, K.T.; Jackson, L.E.; Dean, C.J.; Page, M.J.; Gusterson, B.A.; Crompton, M.R. Brk, a breast tumor-derived non-receptor protein-tyrosine kinase, sensitizes mammary epithelial cells to epidermal growth factor (1996), J. Biol. Chem., 271, 30956-30963.
[Lee 1998] Lee, H.; Kim, M.; Lee, K.H.; Kang, K.N.; Lee, S.T. Exon-intron structure of the human PTK6 gene demonstrates that PTK6 constitutes a distinct family of non-receptor tyrosine kinase (1998), Mol. Cells, 8, 401-407.
[Vasioukhin 1995] Vasioukhin, V.; Serfas, M.S.; Siyanova, E.Y.; Polonskaia, M.; Costigan, V.J.; Liu, B.; Thomason, A.; Tyner, A.L. A novel intracellular epithelial cell tyrosine kinase is expressed in the skin and gastrointestinal tract (1995), Oncogene, 10, 349-357.
[Adams 2001] Adams, J.A. Kinetic and catalytic mechanisms of protein kinases (2001), Chem. Rev., 101, 2271-2290.
[Perlman 2001] Perlman, R.; Schiemann, W.P.; Brooks, M.W.; Lodish, H.F.; Weinberg, R.A. TGF-beta-induced apoptosis is mediated by the adapter protein Daxx that facilitates JNK activation (2001), Nat. Cell Biol., 3, 708-714.
[Krishna 1999] Krishna, S.; Maduzia, L.L.; Padgett, R.W. Specificity of TGFbeta signaling is conferred by distinct type I receptors and their associated SMAD proteins in Caenorhabditis elegans (1999), Development, 126, 251-260.
[Lu 1998] Lu, S.L.; Kawabata, M.; Imamura, T.; Akiyama, Y.; Nomizu, T.; Miyazono, K.; Yuasa, Y. HNPCC associated with germline mutation in the TGF-beta type II receptor gene (1998), Nat. Genet., 19, 17-18.
[Vellucci 1997] Vellucci, V.F.; Reiss, M. Cloning and genomic organization of the human transforming growth factor-beta type I receptor gene (1997), Genomics, 46, 278-283.
[Berg 1997] Berg, J.N.; Gallione, C.J.; Stenzel, T.T.; et al. The activin receptor-like kinase 1 gene: genomic structure and mutations in hereditary hemorrhagic telangiectasia type 2 (1997), Am. J. Hum. Genet., 61, 60-67.
[Takenoshita 1996] Takenoshita, S.; Hagiwara, K.; Nagashima, M.; Gemma, A.; Bennett, W.P.; Harris, C.C. The genomic structure of the gene encoding the human transforming growth factor beta type II receptor (TGF-beta RII) (1996), Genomics, 36, 341-344.
[Ogasa 1996] Ogasa, H.; Noma, T.; Murata, H.; Kawai, S.; Nakazawa, A. Cloning of a cDNA encoding the human transforming growth factor-beta type II receptor: heterogeneity of the mRNA (1996), Gene, 181, 185-190.
[Newman 1996] Newman, B.; Dai, Y. Transcription of c-mos protooncogene in the pig involves both tissue-specific promoters and alternative polyadenylation sites (1996), Mol. Reprod. Dev., 44, 275-288.
[Lu 1996] Lu, S.L.; Zhang, W.C.; Akiyama, Y.; Nomizu, T.; Yuasa, Y. Genomic structure of thetransforming growth factor beta type II receptor gene and its mutations in hereditary nonpolyposis colorectal cancers (1996), Cancer Res., 56, 4595-4598.
[Wu 1995] Wu, X.; Robinson, C.E.; Fong, H.W.; Crabtree, J.S.; Rodriguez, B.R.; Roe, B.A.; Gimble, J.M. Cloning and characterization of the murine activin receptor like kinase-1 (ALK-1) homolog (1995), Biochem. Biophys. Res. Commun., 216, 78-83.
[Jokiranta 1995] Jokiranta, T.S.; Tissari, J.; Teleman, O.; Meri, S. Extracellular domain of type I receptor for transforming growth factor-beta: molecular modelling using protectin (CD59) as a template (1995), FEBS Lett., 376, 31-36.
[Dewulf 1995] Dewulf, N.; Verschueren, K.; Lonnoy, O.; Moren, A.; Grimsby, S.; Vande Spiegle, K.; Miyazono, K.; Huylebroeck, D.; Ten Dijke, P. Distinct spatial and temporal expression patterns of two type I receptors for bone morphogenetic proteins during mouse embryogenesis (1995), Endocrinology, 136, 2652-2663.
[Tomoda 1994] Tomoda, T.; Kudoh, T.; Noma, T.; Nakazawa, A.; Muramatsu, M.; Arai, K. Molecular cloning of a mouse counterpart for human TGF-beta type I receptor (1994), Biochem. Biophys. Res. Commun., 198, 1054-1062.
[Suzuki 1994a] Suzuki, A.; Shioda, N.; Maeda, T.; Tada, M.; Ueno, N. Cloning of an isoform of mouse TGF-beta type II receptor gene (1994), FEBS Lett., 355, 19-22.
[Suzuki 1994c] Suzuki, A.; Shioda, N.; Maeda, T.; Tada, M.; Ueno, N. A mouse TGF-beta type I receptor that requires type II receptor for ligand binding (1994), Biochem. Biophys. Res. Commun., 198, 1063-1069.
[Penton 1994] Penton, A.; Chen, Y.; Staehling-Hampton, K.; Wrana, J.L.; Attisano, L.; Szidonya, J.; Cassill, J.A.; Massague, J.; Hoffmann, F.M. Identification of two bone morphogenetic protein type I receptors in Drosophila and evidence that Brk25D is a decapentaplegic receptor (1994), Cell, 78, 239-250.
[Lawler 1994] Lawler, S.; Candia, A.F.; Ebner, R.; Shum, L.; Lopez, A.R.; Moses, H.L.; Wright, C.V.; Derynck, R. The murine type II TGF-beta receptor has a coincident embryonic expression and binding preference for TGF-beta 1 (1994), Development, 120, 165-175.
[Carcamo 1994] Carcamo, J.; Weis, F.M.; Ventura, F.; Wieser, R.; Wrana, J.L.; Attisano, L.; Massague, J. Type I receptors specify growth-inhibitory and transcriptional responses to transforming growth factor beta and activin (1994), Mol. Cell. Biol., 14, 3810-3821.
[Brummel 1994] Brummel, T.J.; Twombly, V.; Marques, G.; Wrana, J.L.; Newfeld, S.J.; Attisano, L.; Massague, J.; O'Connor, M.B.; Gelbart, W.M. Characterization and relationship of Dpp receptors encoded by the saxophone and thick veins genes in Drosophila (1994), Cell, 78, 251-261.
[Tsuchida 1993a] Tsuchida, K.; Lewis, K.A.; Mathews, L.S.; Vale, W.W. Molecular characterization of rat transforming growth factor-beta type II receptor (1993), Biochem. Biophys. Res. Commun., 191, 790-795.
[ten Dijke 1993] ten Dijke, P.; Ichijo, H.; Franzen, P.; Schulz, P.; Saras, J.; Toyoshima, H.; Heldin, C.H.; Miyazono, K. Activin receptor-like kinases: a novel subclass of cell-surface receptors with predicted serine/threonine kinase activity (1993), Oncogene, 8, 2879-2887.
[He 1993] He, W.W.; Gustafson, M.L.; Hirobe, S.; Donahoe, P.K. Developmental expression of four novel serine/threonine kinase receptors homologous to the activin/transforming growth factor-beta type II receptor family (1993), Dev. Dyn., 196, 133-142.
[Franzen 1993] Franzen, P.; ten Dijke, P.; Ichijo, H.; Yamashita, H.; Schulz, P.; Heldin, C.H.; Miyazono, K. Cloning of a TGF beta type I receptor that forms a heteromeric complex with the TGF beta type II receptor (1993), Cell, 75, 681-692.
[Choi 1993] Choi, M.E.; Kim, E.G.; Huang, Q.; Ballermann, B.J. Rat mesangial cell hypertrophy in response to transforming growth factor-beta 1 (1993), Kidney Int., 44, 948-958.
[Attisano 1993] Attisano, L.; Carcamo, J.; Ventura, F.; Weis, F.M.; Massague, J.; Wrana, J.L. Identification of human activin and TGF beta type I receptors that form heteromeric kinase complexes with type II receptors (1993), Cell, 75, 671-680.
[Lin 1992] Lin, H.Y.; Wang, X.F.; Ng-Eaton, E.; Weinberg, R.A.; Lodish, H.F. Expression cloning of the TGF-beta type II receptor, a functional transmembrane serine/threonine kinase (1992), Cell, 68, 775-785.
[Huai 1992] Huai, L.; Chiocca, S.M.; Gilbreth, M.A.; Ainsworth, J.R.; Bishop, L.A.; Murphy, E.C., Jr. Moloney murine sarcoma virus MuSVts110 DNA: cloning, nucleotide sequence, and gene expression (1992), J. Virol., 66, 5329-5337.
[Goring 1992] Goring, D.R.; Rothstein, S.J. The S-locus receptor kinase gene in a self-incompatible Brassica napus line encodes a functional serine/threonine kinase (1992), Plant Cell, 4, 1273-1281.
[Freeman 1989] Freeman, R.S.; Pickham, K.M.; Kanki, J.P.; Lee, B.A.; Pena, S.V.; Donoghue, D.J. Xenopus homolog of the mos protooncogene transforms mammalian fibroblasts and induces maturation of Xenopus oocytes (1989), Proc. Natl. Acad. Sci. USA, 86, 5805-5809.
[Sagata 1988] Sagata, N.; Oskarsson, M.; Copeland, T.; Brumbaugh, J.; Vande Woude, G.F. Function of c-mos proto-oncogene product in meiotic maturation in Xenopus oocytes (1988), Nature, 335, 519-525.
[Brow 1984] Brow, M.A.; Sen, A.; Sutcliffe, J.G. Nucleotide sequence of the transforming gene of m1 murine sarcoma virus (1984), J. Virol., 49, 579-582.
[Donoghue 1982] Donoghue, D.J. Demonstration of biological activity and nucleotide sequence of an in vitro synthesized clone of the Moloney murine sarcoma virus mos gene (1982), J. Virol., 42, 538-546.
[Van Beveren 1981] Van Beveren, C.; van Straaten, F.; Galleshaw, J.A.; Verma, I.M. Nucleotide sequence of the genome of a murine sarcoma virus (1981), Cell, 27, 97-108.
[Reddy 1981] Reddy, E.P.; Smith, M.J.; Aaronson, S.A. Complete nucleotide sequence and organization of the Moloney murine sarcoma virus genome (1981), Science, 214, 445-450.
[Toshima 1998] Toshima, J.; Nakagawara, K.; Mori, M.; Noda, T.; Mizuno, K. Structural organization and chromosomal localization of the mouse tesk1 (testis-specific protein kinase 1) gene (1998), Gene, 206, 237-245.
[Horn 1994] Horn, M.A.; Walker, J.C. Biochemical properties of the autophosphorylation of RLK5, a receptor-like protein kinase from Arabidopsis thaliana (1994), Biochim. Biophys. Acta, 1208, 65-74.
[Toshima 1995] Toshima, J.; Ohashi, K.; Okano, I.; Nunoue, K.; Kishioka, M.; Kuma, K.; Miyata, T.; Hirai, M.; Baba, T.; Mizuno, K. Identification and characterization of a novel protein kinase, TESK1, specifically expressed in testicular germ cells (1995), J. Biol. Chem., 270, 31331-31337.
[Toshima 2001] Toshima, J.; Toshima, J.Y.; Takeuchi, K.; Mori, R.; Mizuno, K. Cofilin phosphorylation and actin reorganization activities of testicular protein kinase 2 and its predominant expression in testicular Sertoli cells (2001), J. Biol. Chem., 276, 31449-31458.
[Rosok 1999] Rosok, O.; Pedeutour, F.; Ree, A.H.; Aasheim, H.C. Identification and characterization of TESK2, a novel member of the LIMK/TESK family of protein kinases, predominantly expressed in testis (1999), Genomics, 61, 44-54.
[McCarthy 1998] McCarthy, J.V.; Ni, J.; Dixit, V.M. RIP2 is a novel NF-kappaB-activating and cell death-inducing kinase (1998), J. Biol. Chem., 273, 16968-16975.
[Mark 1984] Mark, G.E.; Rapp, U.R. Primary structure of v-raf: relatedness to the src family of oncogenes (1984), Science, 224, 285-289.
[Ren 2005] Ren, Z.; Baumgarten, C.M. Antagonistic regulation of swelling-activated Cl- current in rabbit ventricle by Src and EGFR protein tyrosine kinases (2005), Am. J. Physiol., 288, H2628-2636.
[Roskoski 2004] Roskoski, R.Jr. Src protein-tyrosine kinase structure and regulation (2004), Biochem. Biophys. Res. Commun., 324, 1155-1164.
[Piccardoni 2004] Piccardoni, P.; Manarini, S.; Federico, L.; Bagoly, Z.; Pecce, R.; Martelli, N.; Piccoli, A.; Totani, L.; Cerletti, C.; Evangelista, V. SRC-dependent outside-in signalling is a key step in the process of autoregulation of beta2 integrins in polymorphonuclear cells (2004), Biochem. J., 380, 57-65.
[Nore 2003] Nore, B.F.; Mattsson, P.T.; Antonsson, P.; Backesjo, C.M.; Westlund, A.; Lennartsson, J.; Hansson, H.; Low, P.; Ronnstrand, L.; Smith, C.I. Identification of phosphorylation sites within the SH3 domains of Tec family tyrosine kinases (2003), Biochim. Biophys. Acta, 1645, 123-132.
[Chong 2005] Chong, Y.P.; Ia, K.K.; Mulhern, T.D.; Cheng, H.C. Endogenous and synthetic inhibitors of the Src-family protein tyrosine kinases (2005), Biochim. Biophys. Acta, 1754, 210-220.
[Tardif 2003] Tardif, S.; Dube, C.; Bailey, J.L. Porcine sperm capacitation and tyrosine kinase activity are dependent on bicarbonate and calcium but protein tyrosine phosphorylation is only associated with calcium (2003), Biol. Reprod., 68, 207-213.
[Nam 2004] Nam, N.H.; Lee, S.; Ye, G.; Sun, G.; Parang, K. ATP-phosphopeptide conjugates as inhibitors of Src tyrosine kinases (2004), Bioorg. Med. Chem., 12, 5753-5766.
[Xu 2004] Xu, J.; Sun, L.; Ghosh, I.; Xu, M.Q. Western blot analysis of Src kinase assays using peptide substrates ligated to a carrier protein (2004), Biotechniques, 36; 976-978, 980-971.
[Ruschel 2004] Ruschel, A.; Ullrich, A. Protein tyrosine kinase Syk modulates EGFR signalling in human mammary epithelial cells (2004), Cell. Signal., 16, 1249-1261.
[Hollosy 2004] Hollosy, F.; Keri, G. Plant-derived protein tyrosine kinase inhibitors as anticancer agents (2004), Curr. Med. Chem. Anticancer Agents, 4, 173-197.
[Grossmann 2004] Grossmann, A.H.; Kolibaba, K.S.; Willis, S.G.; Corbin, A.S.; Langdon, W.S.; Deininger, M.W.; Druker, B.J. Catalytic domains of tyrosine kinases determine the phosphorylation sites within c-Cbl (2004), FEBS Lett., 577, 555-562.
[Mahabeleshwar 2003b] Mahabeleshwar, G.H.; Kundu, G.C. Syk, a protein-tyrosine kinase, suppresses the cell motility and nuclear factor kappa B-mediated secretion of urokinase type plasminogen activator by inhibiting the phosphatidylinositol 3'-kinase activity in breast cancer cells (2003), J. Biol. Chem., 278, 6209-6221.
[Browe 2003] Browe, D.M.; Baumgarten, C.M. Stretch of beta 1 integrin activates an outwardly rectifying chloride current via FAK and Src in rabbit ventricular myocytes (2003), J. Gen. Physiol., 122, 689-702.
[Du 2004] Du, X.L.; Gao, Z.; Lau, C.P.; Chiu, S.W.; Tse, H.F.; Baumgarten, C.M.; Li, G.R. Differential effects of tyrosine kinase inhibitors on volume-sensitive chloride current in human atrial myocytes: evidence for dual regulation by Src and EGFR kinases (2004), J. Gen. Physiol., 123, 427-439.
[Gevrey 2005] Gevrey, J.C.; Isaac, B.M.; Cox, D. Syk is required for monocyte/macrophage chemotaxis to CX3CL1 (Fractalkine) (2005), J. Immunol., 175, 3737-3745.
[Puder 2005] Puder, C.; Wagner, K.; Vettermann, R.; Hauptmann, R.; Potterat, O. Terphenylquinone inhibitors of the Src protein tyrosine kinase from Stilbella sp (2005), J. Nat. Prod., 68, 323-326.
[Brdicka 2005] Brdicka, T.; Kadlecek, T.A.; Roose, J.P.; Pastuszak, A.W.; Weiss, A. Intramolecular regulatory switch in ZAP-70: analogy with receptor tyrosine kinases (2005), Mol. Cell. Biol., 25, 4924-4933.
[Meyn 2005] Meyn, M.A., 3rd; Schreiner, S.J.; Dumitrescu, T.P.; Nau, G.J.; Smithgall, T.E. Src family kinase activity is required for murine embryonic stem cell growth and differentiation (2005), Mol. Pharmacol., 68, 1320-1330.
[Zhu 2000] Zhu, H.; Klemic, J.F.; Chang, S.; Bertone, P.; Casamayor, A.; Klemic, K.G.; Smith, D.; Gerstein, M.; Reed, M.A.; Snyder, M. Analysis of yeast protein kinases using protein chips (2000), Nat. Genet., 26, 283-289.
[Merciris 2003] Merciris, P.; Claussen, W.J.; Joiner, C.H.; Giraud, F. Regulation of K-Cl cotransport by Syk and Src protein tyrosine kinases in deoxygenated sickle cells (2003), Pflugers Arch., 446, 232-238.
[Ayrapetov 2003] Ayrapetov, M.K.; Lee, S.; Sun, G. Expression, purification, and biochemical characterization of Chk, a soluble protein tyrosine kinase (2003), Protein Expr. Purif., 29, 148-155.
[Ovrevik 2004] Ovrevik, J.; Lag, M.; Schwarze, P.; Refsnes, M. p38 and Src-ERK1/2 pathways regulate crystalline silica-induced chemokine release in pulmonary epithelial cells (2004), Toxicol. Sci., 81, 480-490.
[Okutani 2006] Okutani, D.; Lodyga, M.; Han, B.; Liu, M. Src protein tyrosine kinase family and acute inflammatory responses (2006), Am. J. Physiol. Lung Cell Mol. Physiol., 291, L129-L141.
[Kemble 2006] Kemble, D.J.; Wang, Y.H.; Sun, G. Bacterial expression and characterization of catalytic loop mutants of SRC protein tyrosine kinase (2006), Biochemistry, 45, 14749-14754.
[Shi 2006] Shi, Y.; Tohyama, Y.; Kadono, T.; He, J.; Shahjahan Miah, S.M.; Hazama, R.; Tanaka, C.; Tohyama, K.; Yamamura, H. Protein-tyrosine kinase Syk is required for pathogen engulfment in complement-mediated phagocytosis (2006), Blood, 107, 4554-4562.
[Zarbock 2007] Zarbock, A.; Lowell, C.A.; Ley, K. Spleen tyrosine kinase Syk is necessary for E-selectin-induced alpha(L)beta(2) integrin-mediated rolling on intercellular adhesion molecule-1 (2007), Immunity, 26, 773-783.
[McGarrigle 2006] McGarrigle, D.; Shan, D.; Yang, S.; Huang, X.Y. Role of tyrosine kinase Csk in G protein-coupled receptor- and receptor tyrosine kinase-induced fibroblast cell migration (2006), J. Biol. Chem., 281, 10583-10588.
[Chong 2006] Chong, Y.P.; Chan, A.S.; Chan, K.C.; Williamson, N.A.; Lerner, E.C.; Smithgall, T.E.; Bjorge, J.D.; Fujita, D.J.; Purcell, A.W.; Scholz, G.; Mulhern, T.D.; Cheng, H.C. C-terminal Src kinase-homologous kinase (CHK), a unique inhibitor inactivating multiple active conformations of Src family tyrosine kinases (2006), J. Biol. Chem., 281, 32988-32999.
[Lee 2006] Lee, S.; Ayrapetov, M.K.; Kemble, D.J.; Parang, K.; Sun, G. Docking-based substrate recognition by the catalytic domain of a protein tyrosine kinase, C-terminal Src kinase (Csk) (2006), J. Biol. Chem., 281, 8183-8189.
[Ulanova 2007] Ulanova, M.; Asfaha, S.; Stenton, G.; Lint, A.; Gilbertson, D.; Schreiber, A.; Befus, D. Involvement of Syk protein tyrosine kinase in LPS-induced responses in macrophages (2007), J. Endotoxin Res., 13, 117-125.
[Gururajan 2007] Gururajan, M.; Dasu, T.; Shahidain, S.; Jennings, C.D.; Robertson, D.A.; Rangnekar, V.M.; Bondada, S. Spleen tyrosine kinase (Syk), a novel target of curcumin, is required for B lymphoma growth (2007), J. Immunol., 178, 111-121.
[Pereira 2007] Pereira, D.B.; Chao, M.V. The tyrosine kinase Fyn determines the localization of TrkB receptors in lipid rafts (2007), J. Neurosci., 27, 4859-4869.
[Szigligeti 2006] Szigligeti, P.; Neumeier, L.; Duke, E.; Chougnet, C.; Takimoto, K.; Lee, S.M.; Filipovich, A.H.; Conforti, L. Signalling during hypoxia in human T lymphocytes - critical role of the src protein tyrosine kinase p56Lck in the O2 sensitivity of Kv1.3 channels (2006), J. Physiol., 573, 357-370.
[Sirvent 2007] Sirvent, A.; Boureux, A.; Simon, V.; Leroy, C.; Roche, S. The tyrosine kinase Abl is required for Src-transforming activity in mouse fibroblasts and human breast cancer cells (2007), Oncogene, 26, 7313-7323.
[Hantschel 2007] Hantschel, O.; Rix, U.; Schmidt, U.; Buerckstuemmer, T.; Kneidinger, M.; Schuetze, G.; Colinge, J.; Bennett, K.L.; Ellmeier, W.; Valent, P.; Superti-Furga, G. The Btk tyrosine kinase is a major target of the Bcr-Abl inhibitor dasatinib (2007), Proc. Natl. Acad. Sci. USA, 104, 13283-13288.
[Kannan 2006] Kannan, S.; Audet, A.; Knittel, J.; Mullegama, S.; Gao, G.F.; Wu, M. Src kinase Lyn is crucial for Pseudomonas aeruginosa internalization into lung cells (2006), Eur. J. Immunol., 36, 1739-1752.
[Li 2008] Li, C.H.; Zhang, Q.; Teng, B.; Mustafa, S.J.; Huang, J.Y.; Yu, H.G. Src tyrosine kinase alters gating of hyperpolarization-activated HCN4 pacemaker channel through Tyr531 (2008), Am. J. Physiol. Cell Physiol., 294, C355-C362.
[Jeulin 2008] Jeulin, C.; Seltzer, V.; Bailbe, D.; Andreau, K.; Marano, F. EGF mediates calcium-activated chloride channel activation in the human bronchial epithelial cell line 16HBE14o-: involvement of tyrosine kinase p60c-src (2008), Am. J. Physiol. Lung Cell Mol. Physiol., 295, L489-L496.
[Li 2009] Li, M.; Luraghi, P.; Amour, A.; Qian, X.D.; Carter, P.S.; Clark, C.J.; Deakin, A.; Denyer, J.; Hobbs, C.I.; Surby, M.; Patel, V.K.; Schaefer, E.M. Kinetic assay for characterization of spleen tyrosine kinase activity and inhibition with recombinant kinase and crude cell lysates (2009), Anal. Biochem., 384, 56-67.
[Wang 2008] Wang, Y.; Shakespeare, W.C.; Huang, W.S.; Sundaramoorthi, R.; Lentini, S.; Das, S.; Liu, S.; Banda, G.; Wen, D.; Zhu, X.; Xu, Q.; Keats, J.; Wang, F.; Wardwell, S.; Ning, Y.; Snodgrass, J.T.; Broudy, M.I.; Russian, K.; Dalgarno, D.; Clackson, T.; Sawyer, T.K. Novel N9-arenethenyl purines as potent dual Src/Abl tyrosine kinase inhibitors (2008), Bioorg. Med. Chem. Lett., 18, 4907-4912.
[Farmer 2008] Farmer, L.J.; Bemis, G.; Britt, S.D.; Cochran, J.; Connors, M.; Harrington, E.M.; Hoock, T.; Markland, W.; Nanthakumar, S.; Taslimi, P.; Haar, E.T.; Wang, J.; Zhaveri, D.; Salituro, F.G. Discovery and SAR of novel 4-thiazolyl-2-phenylaminopyrimidines as potent inhibitors of spleen tyrosine kinase (SYK) (2008), Bioorg. Med. Chem. Lett., 18, 6231-6235.
[Yin 2008] Yin, H.; Liu, J.; Li, Z.; Berndt, M.C.; Lowell, C.A.; Du, X. Src family tyrosine kinase Lyn mediates VWF/GPIb-IX-induced platelet activation via the cGMP signaling pathway (2008), Blood, 112, 1139-1146.
[Shinohara 2008] Shinohara, M.; Koga, T.; Okamoto, K.; Sakaguchi, S.; Arai, K.; Yasuda, H.; Takai, T.; Kodama, T.; Morio, T.; Geha, R.S.; Kitamura, D.; Kurosaki, T.; Ellmeier, W.; Takayanagi, H. Tyrosine kinases Btk and Tec regulate osteoclast differentiation by linking RANK and ITAM signals (2008), Cell, 132, 794-806.
[Lee 2008a] Lee, D.C.; Zheng, J.; She, Y.M.; Jia, Z. Structure of Escherichia coli tyrosine kinase Etk reveals a novel activation mechanism (2008), EMBO J., 27, 1758-1766.
[Lee 2009a] Lee, Y.G.; Chain, B.M.; Cho, J.Y. Distinct role of spleen tyrosine kinase in the early phosphorylation of inhibitor of kappaBalpha via activation of the phosphoinositide-3-kinase and Akt pathways (2009), Int. J. Biochem. Cell Biol., 41, 811-821.
[Agrawal 2008] Agrawal, R.; Carpino, N.; Tsygankov, A. TULA proteins regulate activity of the protein tyrosine kinase Syk (2008), J. Cell. Biochem., 104, 953-964.
[Jongstra-Bilen 2008] Jongstra-Bilen, J.; Puig Cano, A.; Hasija, M.; Xiao, H.; Smith, C.I.; Cybulsky, M.I. Dual functions of Brutons tyrosine kinase and Tec kinase during Fcgamma receptor-induced signaling and phagocytosis (2008), J. Immunol., 181, 288-298.
[Shani 2009] Shani, V.; Bromberg, Y.; Sperling, O.; Zoref-Shani, E. Involvement of Src Tyrosine Kinases (SFKs) and of Focal Adhesion Kinase (FAK) in the injurious mechanism in rat primary neuronal cultures exposed to chemical ischemia (2009), J. Mol. Neurosci., 37, 50-59.
[Jelacic 2008] Jelacic, T.M.; Thompson, D.; Hanson, C.; Cmarik, J.L.; Nishigaki, K.; Ruscetti, S. The tyrosine kinase sf-Stk and its downstream signals are required for maintenance of friend spleen focus-forming virus-induced fibroblast transformation (2008), J. Virol., 82, 419-427.
[Gianni 2008] Gianni, D.; Bohl, B.; Courtneidge, S.A.; Bokoch, G.M. The involvement of the tyrosine kinase c-Src in the regulation of reactive oxygen species generation mediated by NADPH oxidase-1 (2008), Mol. Biol. Cell, 19, 2984-2994.
[Chaturvedi 2008] Chaturvedi, G.; Arai, K.; Terranova, P.F.; Roby, K.F. The Src tyrosine kinase pathway regulates thecal CYP17 expression and androstenedione secretion (2008), Mol. Cell. Biochem., 318, 191-200.
[Parsa 2008] Parsa, K.V.; Butchar, J.P.; Rajaram, M.V.; Cremer, T.J.; Tridandapani, S. The tyrosine kinase Syk promotes phagocytosis of Francisella through the activation of Erk (2008), Mol. Immunol., 45, 3012-3021.
[Tsuruno 2008] Tsuruno, S.; Kawaguchi, S.Y.; Hirano, T. Src-family protein tyrosine kinase negatively regulates cerebellar long-term depression (2008), Neurosci. Res., 61, 329-332.
[Sandilands 2008] Sandilands, E.; Frame, M.C. Endosomal trafficking of Src tyrosine kinase (2008), Trends Cell Biol., 18, 322-329.
[de Heer 2008] de Heer, P.; Koudijs, M.M.; van de Velde, C.J.; Aalbers, R.I.; Tollenaar, R.A.; Putter, H.; Morreau, J.; van de Water, B.; Kuppen, P.J. Combined expression of the non-receptor protein tyrosine kinases FAK and Src in primary colorectal cancer is associated with tumor recurrence and metastasis formation (2008), Eur. J. Surg. Oncol., 34, 1253-1261.
[Pesu 2008] Pesu, M.; Laurence, A.; Kishore, N.; Zwillich, S.H.; Chan, G.; O‘Shea, J.J. Therapeutic targeting of Janus kinases (2008), Immunol. Rev., 223, 132-142.
[Ghoreschi 2009] Ghoreschi, K.; Laurence, A.; OShea, J.J. Janus kinases in immune cell signaling (2009), Immunol. Rev., 228, 273-287.
[Burger 2009] Burger, R.; Le Gouill, S.; Tai, Y.T.; Shringarpure, R.; Tassone, P.; Neri, P.; Podar, K.; Catley, L.; Hideshima, T.; Chauhan, D.; Caulder, E.; Neilan, C.L.; Vaddi, K.; Li, J.; Gramatzki, M.; Fridman, J.S.; Anderson, K.C. Janus kinase inhibitor INCB20 has antiproliferative and apoptotic effects on human myeloma cells in vitro and in vivo (2009), Mol. Cancer Ther., 8, 26-35.
[Li 2010a] Li, J.; Favata, M.; Kelley, J.A.; Caulder, E.; Thomas, B.; Wen, X.; Sparks, R.B.; Arvanitis, A.; Rogers, J.D.; Combs, A.P.; Vaddi, K.; Solomon, K.A.; Scherle, P.A.; Newton, R.; Fridman, J.S. INCB16562, a JAK1/2 selective inhibitor, is efficacious against multiple myeloma cells and reverses the protective effects of cytokine and stromal cell support (2010), Neoplasia, 12, 28-38.
[Yamaoka 2009] Yamaoka, K.; Tanaka, Y. Jak inhibitor: possibility and mechanism as a new disease modifying anti-rheumatic drug (2009), Nihon Rinsho Meneki Gakkai Kaishi, 32, 85-91.
[Vainchenker 2008] Vainchenker, W.; Dusa, A.; Constantinescu, S.N. JAKs in pathology: role of Janus kinases in hematopoietic malignancies and immunodeficiencies (2008), Semin. Cell Dev. Biol., 19, 385-393.
[Lin 2012] Lin, Q.; Wang, J.; Childress, C.; Yang, W. The activation mechanism of ACK1 (activated Cdc42-associated tyrosine kinase 1) (2012), Biochem. J., 445, 255-264.
[Fei 2010] Fei, F.; Kweon, S.; Haataja, L.; De Sepulveda, P.; Groffen, J.; Heisterkamp, N. The Fer tyrosine kinase regulates interactions of Rho GDP-dissociation inhibitor alpha with the small GTPase Rac (2010), BMC Biochem., 11, 48.
[Hill 2011] Hill, Z.B.; Perera, B.G.; Maly, D.J. Bivalent inhibitors of the tyrosine kinases ABL and SRC: determinants of potency and selectivity (2011), Mol. Biosyst., 7, 447-456.
[Li 2010b] Li, L.; Zhou, Y.; Wang, C.; Zhao, Y.L.; Zhang, Z.G.; Fan, D.; Cui, X.B.; Wu, L.L. Src tyrosine kinase regulates angiotensin II-induced protein kinase Czeta activation and proliferation in vascular smooth muscle cells (2010), Peptides, 31, 1159-1164.
[Emmons 2012] Emmons, T.L.; Wrightstone, A.D.; Baima, E.T.; Brown, S.; Sommers, C.D.; Hirsch, J.L.; Pegg, L.E.; Weinberg, R.A.; Fischer, H.D.; Wittwer, A.J.; Tomasselli, A.G. Differential kinetics and inhibition of purified recombinant tyrosine kinase 2 (TYK-2) and its catalytic domain JH-1 (2012), Protein Pept. Lett., 19, 485-491.
[Hari 2013] Hari, S.B.; Perera, B.G.; Ranjitkar, P.; Seeliger, M.A.; Maly, D.J. Conformation-selective inhibitors reveal differences in the activation and phosphate-binding loops of the tyrosine kinases Abl and Src (2013), ACS Chem. Biol., 8, 2734-2743.
[Baldwin 2014] Baldwin, G.S.; Lio, D.S.; Ferrand, A.; Catimel, B.; Shehan, B.P.; Norton, R.S.; Cheng, H.C. Activation of Src family tyrosine kinases by ferric ions (2014), Biochim. Biophys. Acta, 1844, 487-496.
[Ge 2015] Ge, H.; Zhao, M.; Lee, S.; Xu, Z. Mitochondrial Src tyrosine kinase plays a role in the cardioprotective effect of ischemic preconditioning by modulating complex I activity and mitochondrial ROS generation (2015), Free Radic. Res., 49, 1210-1217.
[Gelman 2014] Gelman, I.H. Androgen receptor activation in castration-recurrent prostate cancer: the role of Src-family and Ack1 tyrosine kinases (2014), Int. J. Biol. Sci., 10, 620-626.
[Tsarouhas 2014] Tsarouhas, V.; Yao, L.; Samakovlis, C. Src kinases and ERK activate distinct responses to Stitcher receptor tyrosine kinase signaling during wound healing in Drosophila (2014), J. Cell Sci., 127, 1829-1839.
[Huang 2015] Huang, Y.; Yoon, M.; Otieno, S.; Lelli, M.; Kriwacki, R. The activity and stability of the intrinsically disordered Cip/Kip protein family are regulated by non-receptor tyrosine kinases (2015), J. Mol. Biol., 427, 371-386.
[Francis 2015] Francis, K.R.; Wei, L.; Yu, S.P. Src tyrosine kinases regulate neuronal differentiation of mouse embryonic stem cells via modulation of voltage-gated sodium channel activity (2015), Neurochem. Res., 40, 674-687.
[Zhang 2014] Zhang, X.; Simerly, C.; Hartnett, C.; Schatten, G.; Smithgall, T.E. Src-family tyrosine kinase activities are essential for differentiation of human embryonic stem cells (2014), Stem Cell Res., 13, 379-389.
[Nelin 2016a] Nelin, L.; White, H.; Jin, Y.; Trittmann, J.; Chen, B.; Liu, Y. The Src family tyrosine kinases src and yes have differential effects on inflammation-induced apoptosis in human pulmonary microvascular endothelial cells (2016), Am. J. Physiol. Lung Cell Mol. Physiol., 310, L880-L888 .
[Nelin 2016b] Nelin, L.; White, H.; Jin, Y.; Trittmann, J.; Chen, B.; Liu, Y. The Src family tyrosine kinases src and yes have differential effects on inflammation-induced apoptosis in human pulmonary microvascular endothelial cells (2016), Am. J. Physiol. Lung Cell. Mol. Physiol., 310, L880-L888 .
[Yogo 2016] Yogo, T.; Nagamiya, H.; Seto, M.; Sasaki, S.; Shih-Chung, H.; Ohba, Y.; Tokunaga, N.; Lee, G.N.; Rhim, C.Y.; Yoon, C.H.; Cho, S.Y.; Skene, R.; Yamamoto, S.; Satou, Y.; Kuno, M.; Miyazaki, T.; Nakagawa, H.; Okabe, A.; Marui, S.; Aso, K.; Yoshida, M. Structure-based design and synthesis of 3-amino-1,5-dihydro-4H-pyrazolopyridin-4-one derivatives as tyrosine kinase 2 inhibitors (2016), J. Med. Chem., 59, 733-749 .
[Myers 2018] Myers, S.; Temps, C.; Houston, D.; Brunton, V.; Unciti-Broceta, A. Development of potent inhibitors of receptor tyrosine kinases by ligand-based drug design and target-biased phenotypic screening (2018), J. Med. Chem., 61, 2104-2110 .
[Yamada 2016] Yamada, H.; Tsutsumi, K.; Nakazawa, Y.; Shibagaki, Y.; Hattori, S.; Ohta, Y. Src family tyrosine kinase signaling regulates FilGAP through association with RBM10 (2016), PLoS ONE, 11, e0146593 .